MNXR173706: 9,10-dihydroxystearate,NADPH:oxygen oxidoreductase (18-hydroxylating)

Reaction: (9S,10S)-9,10-dihydroxyoctadecanoate (MNXM1105809) + 2 H(+) (MNXM1) + O2 (MNXM735438) + NADPH (MNXM738702) = NADP(+) (MNXM5) + 9,10,18-trihydroxyoctadecanoic acid (MNXM6981) + H2O (WATER)
Mass and charge balanced.
EC numbers: 1.14.-.-

The same reaction in each source database:
- ModelSEED rxn16301 (9,10-dihydroxystearate,NADPH:oxygen oxidoreductase (18-hydroxylating); R09461): NADPH + O2 + H+ + (9S,10S)-9,10-Dihydroxyoctadecanoate = H2O + NADP + 9,10,18-Trihydroxystearate
